Chitin degradation in Cellulomonas fimi

Class: Glycan degradation

Member: Beta-N-acetylhexosaminidase, gene hex20, UniProt Q7WUL4, EC 3.2.1.52
  Hydrolysis of terminal non-reducing N-acetyl-D-hexosamine residues in N-acetyl-beta-D-hexosaminides. PMID:16762038
  Function: Catalyzes the cleavage of beta-N-acetylglucosaminides and beta-N-acetylgalactosaminides. Also catalyzes the hydrolysis of N-acetylchitooligomers. May be involved in chitin degradation. It is not able to cleave beta-glucosides.
